A biochemical reaction

Equation:
p-Coumaroyl-diketide-CoA + Feruloyl-CoA + H2O <=> Demethoxycurcumin + 2 CoA + CO2

Compounds:
- H2O (C00001, H2O)
- CoA (C00010, C21H36N7O16P3S)
- CO2 (C00011, CO2)
- Feruloyl-CoA (C00406, C31H44N7O19P3S)
- p-Coumaroyl-diketide-CoA (C17740, C32H44N7O19P3S)
- Demethoxycurcumin (C17742, C20H18O5)

Substrate-product pairs:
- CoA / Feruloyl-CoA (RC00004)
- CoA / p-Coumaroyl-diketide-CoA (RC00004)
- p-Coumaroyl-diketide-CoA / Demethoxycurcumin (RC02970)

Pathways:
- Stilbenoid, diarylheptanoid and gingerol biosynthesis (map00945)
- Biosynthesis of secondary metabolites (map01110)

This reaction is feruloyl-CoA:p-coumaroyl-diketide-CoA C-feruloyltransferase (thioester-hydrolysing and decarboxylating).
KEGG reaction R08808

Enzymes:
- curcumin synthase (EC 2.3.1.217)

Orthologs:
- curcumin synthase (CURS1_2, K13234)
- curcumin/demethoxycurcumin synthase (CURS3, K17211)

Comment:
- curcuminoid synthase (CURS)
